Nitrendipine
Type: chemical
Organism: Homo sapiens
Identifier: CID:4507

Targets:
- Nitrendipine (chemical) down-regulates the activity of NR3C2 by chemical inhibition. PMID 18250364